Pathway figure: Gotta Go Slow: Two Evolutionarily Distinct Annelids Retain a Common Hedgehog Pathway Composition, Outlining Its Pan-Bilaterian Core
Paper: Gotta Go Slow: Two Evolutionarily Distinct Annelids Retain a Common Hedgehog Pathway Composition, Outlining Its Pan-Bilaterian Core. Sofia Platova, et al. Int J Mol Sci. 2022 Nov;23(22):14312. PMC9695228, F1
Automatic matches of the figure's words to Drosophila melanogaster gene names (unchecked): ptc, On, hi, Off, hh, smo, cha, ci, un, mh

Caption: The scheme of the Hedgehog pathway in Drosophila (A) and mammals (B). Hh Off, absence of the ligand; Hh On, presence of the ligand. The dashed lines show the movement of signaling components inside the cell. Arrows indicate the protein interactions and modifications. The Hh ligand is secreted by Hh-producing cells with the help of Disp and interacts with the Ptc receptor on recipient cells. This interaction leads to the removal of the inhibition effect from the other receptor Smo. Active Smo provides signal transduction inside the cell, preventing the cleavage of the transcription factor Gli/Ci. Full-sized Gli/Ci goes to the nucleus and acts as a gene activator [,,,]. For details, see the Results section.
